MNXR163519: 3'-phosphoadenylyl-sulfate:7-methylthioheptyl-desulfoglucosinolate sulfotransferase

Reaction: 7-Methylthioheptyl-desulfoglucosinolate (MNXM10427) + 3'-phosphoadenylyl sulfate (MNXM1104555) = adenosine 3',5'-bisphosphate (MNXM1103458) + 7-Methylthioheptyl glucosinolate (MNXM726207)
Mass and charge balanced.
Compounds:
- 7-Methylthioheptyl-desulfoglucosinolate (MNXM10427; keggC:C21650), C15H29NO6S2, charge 0, SMILES CSCCCCCCC/C(=N/O)S[C@@H]1O[C@H](CO)[C@@H](O)[C@H](O)[C@H]1O
- 3'-phosphoadenylyl sulfate (MNXM1104555; chebi:58339), C10H11N5O13P2S, charge -4, SMILES NC1=NC=NC2=C1N=CN2[C@@H]1O[C@H](COP(=O)([O-])OS(=O)(=O)[O-])[C@@H](OP(=O)([O-])[O-])[C@H]1O
- adenosine 3',5'-bisphosphate (MNXM1103458; chebi:58343), C10H11N5O10P2, charge -4, SMILES NC1=NC=NC2=C1N=CN2[C@@H]1O[C@H](COP(=O)([O-])[O-])[C@@H](OP(=O)([O-])[O-])[C@H]1O
- 7-Methylthioheptyl glucosinolate (MNXM726207; chebi:80988), C15H29NO9S3, charge 0, SMILES CSCCCCCCCC(=NOS(=O)(=O)O)S[C@@H]1O[C@H](CO)[C@@H](O)[C@H](O)[C@H]1O
EC numbers: 2.8.2.38 (aliphatic desulfoglucosinolate sulfotransferase)

The same reaction in each source database:
- KEGG R11887 (3'-phosphoadenylyl-sulfate:7-methylthioheptyl-desulfoglucosinolate sulfotransferase): 3'-Phosphoadenylyl sulfate + 7-Methylthioheptyl-desulfoglucosinolate <=> Adenosine 3',5'-bisphosphate + 7-Methylthioheptyl glucosinolate
